NMDA receptor complex (Grin1, Grin2b, Grin3a)
Organism: Mus musculus
Source: CORUM 5.0

Subunits:
1. Grin1
2. Grin2b
3. Grin3a